MNXR161352: Phospholipid: diacylglycerol acyltransferase (16:1(9Z)/20:5(5Z,8Z,11Z,14Z,17Z)/16:0)

Reaction: 1,2-Diacyl-sn-glycerol(16:1(9Z)/20:5(5Z,8Z,11Z,14Z,17Z)) (MNXM1091529) + Phosphatidylethanolamine(20:5(5Z,8Z,11Z,14Z,17Z)/16:0) (MNXM1093900) = 1-20:5(5Z,8Z,11Z,14Z,17Z)-2-lysophosphatidylethanolamine (MNXM1091657) + Triacylglycerol (16:1(9Z)/20:5(5Z,8Z,11Z,14Z,17Z)/16:0) (MNXM1094202)
Not balanced or not checked.
Compounds:
- 1,2-Diacyl-sn-glycerol(16:1(9Z)/20:5(5Z,8Z,11Z,14Z,17Z)) (MNXM1091529; biggM:12dgr1619Z205n3)
- Phosphatidylethanolamine(20:5(5Z,8Z,11Z,14Z,17Z)/16:0) (MNXM1093900; biggM:pe205n3160)
- 1-20:5(5Z,8Z,11Z,14Z,17Z)-2-lysophosphatidylethanolamine (MNXM1091657; biggM:1agpe205)
- Triacylglycerol (16:1(9Z)/20:5(5Z,8Z,11Z,14Z,17Z)/16:0) (MNXM1094202; biggM:tag1619Z205n3160)

The same reaction in each source database:
- BiGG PLDAGAT_HDE_EPA_PALM_PE_14_c (Phospholipid: diacylglycerol acyltransferase (16:1(9Z)/20:5(5Z,8Z,11Z,14Z,17Z)/16:0)): 1-20:5(5Z,8Z,11Z,14Z,17Z)-2-lysophosphatidylethanolamine + Triacylglycerol (16:1(9Z)/20:5(5Z,8Z,11Z,14Z,17Z)/16:0) = 1,2-Diacyl-sn-glycerol(16:1(9Z)/20:5(5Z,8Z,11Z,14Z,17Z)) + Phosphatidylethanolamine(20:5(5Z,8Z,11Z,14Z,17Z)/16:0)
